GNAI3: innate immunity interactions
Curated in InnateDB. Organism: Homo sapiens.

ADRB2 physically associates with GNAI3 (physical association). coimmunoprecipitation, epithelial cell, embryonic kidney cell line, PMID 23798571